Organism: Saccharomyces cerevisiae S288C
Source: CYC2008 curated catalogue

Subunits:
- ARP7
- ARP9
- RTT102
- SNF11
- SNF12
- SNF2
- SNF5
- SNF6
- SWI1
- SWI3
- SWP82
- TAF14

Method: Affinity Capture-Western,Affinity Capture-MS
References: PMID 15506919

Complex: SWI/SNF complex